AGT signalling
Organism: Mus musculus
Source: CellChatDB v2

Ligand -> receptor pairs (+ joins subunits):
1. Agt -> Agtr1a (secreted signaling; KEGG: mmu04080)
2. Agt -> Agtr1b (secreted signaling; KEGG: mmu04080)
3. Agt -> Mas1 (secreted signaling; KEGG: mmu04080)
4. Agt -> Agtr2 (secreted signaling; PMID 20606419)

Ligand-side genes: Agt (Angiotensinogen)
Receptor genes: Agtr1a (Type-1 angiotensin II receptor A); Agtr1b (Type-1 angiotensin II receptor B); Agtr2 (Type-2 angiotensin II receptor); Mas1 (Proto-oncogene Mas)